acetyl-CoA:L-2,4-diaminobutanoate N4-acetyltransferase
KEGG reaction R06978

Equation:
L-2,4-Diaminobutanoate + Acetyl-CoA <=> N(gamma)-Acetyldiaminobutyrate + CoA

Compounds:
* CoA (C00010, C21H36N7O16P3S)
* Acetyl-CoA (C00024, C23H38N7O17P3S)
* L-2,4-Diaminobutanoate (C03283, C4H10N2O2)
* N(gamma)-Acetyldiaminobutyrate (C06442, C6H12N2O3)

Substrate-product pairs:
* CoA / Acetyl-CoA (RC00004)
* L-2,4-Diaminobutanoate / N(gamma)-Acetyldiaminobutyrate (RC00096)

Pathways:
* Glycine, serine and threonine metabolism (map00260)
* Metabolic pathways (map01100)
* Microbial metabolism in diverse environments (map01120)

Modules:
* Ectoine biosynthesis, aspartate => ectoine (M00033)

Enzymes:
* diaminobutyrate acetyltransferase (EC 2.3.1.178)

Orthologs:
* L-2,4-diaminobutyric acid acetyltransferase (ectA, K06718)

Comment:
* Ectoine biosynthesis reaction step2, EctA

Cross-references:
* RHEA: 16904
